GAS7 (growth arrest-specific 7)
Signalling relations curated in SPIKE. Organism: Homo sapiens.

Interacts with: NCKAP1L [PMID 16055720]; USP8 (IP) [PMID 16713569]; WASL (IP) [PMID 16713569]; WASF2 [PMID 16055720]; FMNL1 [PMID 16055720]; CYFIP1 [PMID 16055720]; ESX1 (IP) [PMID 16713569]; ARHGAP21 (IP) [PMID 16713569]; APBB1IP [PMID 16055720]; GAPDH [PMID 16055720]; NCKAP1 [PMID 16055720]; KHDRBS1 [PMID 16055720]; WIPF1 (IP) [PMID 16713569]; WAS (IP) [PMID 16055720, 16713569]; GLRX5 (IP) [PMID 16713569]; SFPQ [PMID 16055720]; DIAPH1 (IP) [PMID 16055720, 16713569]; PACSIN1 (Y2H) [PMID 20936779]; CYFIP2 [PMID 16055720]; ABI1 [PMID 16055720]; SF1 [PMID 16055720]; HNRNPU [PMID 16055720]; KLF6 (IP) [PMID 16713569]; RBMS1 (IP) [PMID 16713569]; SF3A1 [PMID 16055720]
Interacts with: FBXL20 (IP) [PMID 16713569]; RPLP0 [PMID 16055720]